Regulon: AraR regulon
Species: Thermotoga lettingae TMO
Database: RegPrecise 3
Biological process: Arabinose utilization
Effector: Arabinose
Regulator family: GntR/Others
Regulator locus tag: Tlet_1138
Regulog: AraR - Thermotogales
Regulator type: Transcription factor
Regulation mode: repressor
Size: 10 genes in 2 operons
Method: comparative genomics reconstruction; positions are relative to the first gene's start codon

Regulated operons:
Operon araN-II-araP-II-araQ-II-xynB-abf3-abfA-araA-II-araB
  Site: TAATTTGTATGTACATATAT at -169 (score 5)
  araN-II (Tlet_1143): Predicted arabinose ABC transporter, substrate binding protein
  araP-II (Tlet_1144): Alpha-arabinosides ABC transport system, permease protein 1
  araQ-II (Tlet_1145): Alpha-arabinosides ABC transport system, permease protein 2
  xynB (Tlet_1146): Endo-1,4-beta-xylanase
  abf3 (Tlet_1147): Alpha-N-arabinofuranosidase II (EC 3.2.1.55)
  abfA (Tlet_1148): Alpha-N-arabinofuranosidase (EC 3.2.1.55)
  araA-II (Tlet_1149): Predicted L-arabinose isomerase (EC 5.3.1.4)
  araB (Tlet_1150): Ribulokinase (EC 2.7.1.16)
Operon araR-araD
  Site: ATTTATGTACGTACGTTTAC at 27 (score 5.3)
  araR (Tlet_1138): Transcriptional repressor of arabinoside utilization operon, GntR family
  araD (Tlet_1139): L-ribulose-5-phosphate 4-epimerase (EC 5.1.3.4)
